Organism: Homo sapiens

Complexes listed under this subunit:
MON1-CCZ1 guanyl-nucleotide exchange factor complex, MON1A variant: CCZ1, MON1A, [this subunit] [ComplexPortal; PMID 33144569, 14755292]
MON1-CCZ1B guanyl-nucleotide exchange factor complex, MON1A variant: CCZ1B, MON1A, [this subunit] [ComplexPortal; PMID 33144569, 14755292]

Subunit: RMC1